MNXR153980: Very-long-chain 3-oxoacyl-CoA reductase (20:0 forming)

Reaction: 3-hydroxyeicosanoyl-CoA + NADP(+) = 3-oxo-eicosanoyl-CoA + NADPH
Not balanced or not checked.
Compounds:
- 3-hydroxyeicosanoyl-CoA (MNXM1091786; biggM:3heicoscoa)
- NADP(+) (MNXM5; chebi:58349), C21H25N7O17P3, charge -3, SMILES NC(=O)C1=CC=C[N+]([C@@H]2O[C@H](COP(=O)([O-])OP(=O)([O-])OC[C@H]3O[C@@H](N4C=NC5=C4N=CN=C5N)[C@H](OP(=O)([O-])[O-])[C@@H]3O)[C@@H](O)[C@H]2O)=C1
- 3-oxo-eicosanoyl-CoA (MNXM1091877; biggM:3oeicoscoa)
- NADPH (MNXM738702; chebi:57783), C21H26N7O17P3, charge -4, SMILES NC(=O)C1=CN([C@@H]2O[C@H](COP(=O)([O-])OP(=O)([O-])OC[C@H]3O[C@@H](N4C=NC5=C4N=CN=C5N)[C@H](OP(=O)([O-])[O-])[C@@H]3O)[C@@H](O)[C@H]2O)C=CC1

The same reaction in each source database:
- BiGG 3OAR200_c (Very-long-chain 3-oxoacyl-CoA reductase (20:0 forming)): Nicotinamide adenine dinucleotide phosphate + 3-hydroxyeicosanoyl-CoA = H+ + Nicotinamide adenine dinucleotide phosphate - reduced + 3-oxo-eicosanoyl-CoA
